ZDB-PUB-110922-3 mir125b
Organism: Danio rerio
Type: Gene Ontology causal activity model

Activities:
1. sequence-specific mRNA binding, enabled by mir125b-1 [PMID 21935352]
   input: tp53 [PMID 21935352]
   part of: miRNA-mediated post-transcriptional gene silencing (input tp53) [PMID 21935352]

2. sequence-specific mRNA binding, enabled by mir125b-1 [PMID 21935352]
   input: cdkn2c [PMID 21935352]
   part of: miRNA-mediated post-transcriptional gene silencing (input cdkn2c) [PMID 21935352]

3. sequence-specific mRNA binding, enabled by mir125b-3 [PMID 21935352]
   input: gtf2h1 [PMID 21935352]
   part of: miRNA-mediated post-transcriptional gene silencing (input gtf2h1) [PMID 21935352]

4. sequence-specific mRNA binding, enabled by mir125b-3 [PMID 21935352]
   input: hspa5 [PMID 21935352]
   part of: miRNA-mediated post-transcriptional gene silencing (input hspa5) [PMID 21935352]

5. sequence-specific mRNA binding, enabled by mir125b-1 [PMID 21935352]
   input: ppp1cab [PMID 21935352]
   part of: miRNA-mediated post-transcriptional gene silencing (input ppp1cab) [PMID 21935352]

6. sequence-specific mRNA binding, enabled by mir125b-2 [PMID 21935352]
   input: ppp1cab [PMID 21935352]
   part of: miRNA-mediated post-transcriptional gene silencing (input ppp1cab) [PMID 21935352]

7. sequence-specific mRNA binding, enabled by mir125b-3 [PMID 21935352]
   input: ppp1cab [PMID 21935352]
   part of: miRNA-mediated post-transcriptional gene silencing (input ppp1cab) [PMID 21935352]

8. sequence-specific mRNA binding, enabled by mir125b-2 [PMID 21935352]
   input: hspa5 [PMID 21935352]
   part of: miRNA-mediated post-transcriptional gene silencing (input hspa5) [PMID 21935352]

9. sequence-specific mRNA binding, enabled by mir125b-1 [PMID 21935352]
   input: hspa5 [PMID 21935352]
   part of: miRNA-mediated post-transcriptional gene silencing (input hspa5) [PMID 21935352]

10. sequence-specific mRNA binding, enabled by mir125b-1 [PMID 21935352]
   input: gtf2h1 [PMID 21935352]
   part of: miRNA-mediated post-transcriptional gene silencing (input gtf2h1) [PMID 21935352]

11. sequence-specific mRNA binding, enabled by mir125b-2 [PMID 21935352]
   input: gtf2h1 [PMID 21935352]
   part of: miRNA-mediated post-transcriptional gene silencing (input gtf2h1) [PMID 21935352]

12. sequence-specific mRNA binding, enabled by mir125b-3 [PMID 21935352]
   input: cdkn2c [PMID 21935352]
   part of: miRNA-mediated post-transcriptional gene silencing (input cdkn2c) [PMID 21935352]

13. sequence-specific mRNA binding, enabled by mir125b-2 [PMID 21935352]
   input: cdkn2c [PMID 21935352]
   part of: miRNA-mediated post-transcriptional gene silencing (input cdkn2c) [PMID 21935352]

14. sequence-specific mRNA binding, enabled by mir125b-2 [PMID 21935352]
   input: tp53 [PMID 21935352]
   part of: miRNA-mediated post-transcriptional gene silencing (input tp53) [PMID 21935352]

15. sequence-specific mRNA binding, enabled by mir125b-3 [PMID 21935352]
   input: tp53 [PMID 21935352]
   part of: miRNA-mediated post-transcriptional gene silencing (input tp53) [PMID 21935352]

Gene products: cdkn2c, gtf2h1, hspa5, mir125b-1, mir125b-2, mir125b-3, ppp1cab, tp53